Relations of Homo sapiens SNORD114-4 in Comparative Toxicogenomics Database, through Pathway Commons

SNORD114-4 is affected by benzo[a]pyrene [PMID 27901495]; sodium arsenite [PMID 25879800].